PGM2L1 (HGNC:20898)
GO-CAM causal activity model. Organism: Homo sapiens.
Gene products: PGM2L1

Activities:
1. phosphoglucomutase activity, enabled by PGM2L1 [direct assay: PMID 17804405]